N5-hydroxy-L-ornithine (cpd23005) in ModelSEED biochemistry

formula C5H12N2O3, charge 0, mass 148.0; SMILES [NH3+][C@@H](CCCNO)C(=O)[O-]; InChIKey OZMJDTPATROLQC-BYPYZUCNSA-N

Synonyms: (2S)-2-azaniumyl-5-(hydroxyamino)pentanoate; N(5)-hydroxy-L-ornithine

MetaCyc CPD-11571; ChEBI 78275

Formed in:
- O2 + Ornithine + H+ => H2O + N5-hydroxy-L-ornithine (rxn21419)
- NADPH + O2 + Ornithine => H2O + NADP + N5-hydroxy-L-ornithine (rxn42682, EC 1.14.13.195)
- O2 + Ornithine + NADH-P-OR-NOP <=> H2O + N5-hydroxy-L-ornithine + NAD-P-OR-NOP (rxn43345, EC 1.14.13.196)
- NADH + O2 + Ornithine => H2O + NAD + N5-hydroxy-L-ornithine (rxn51402)
Consumed in:
- 10-Formyltetrahydrofolate + N5-hydroxy-L-ornithine <=> Tetrahydrofolate + N5-formyl-N5-hydroxy-L-ornithine (rxn21418)
- Acetyl-CoA + N5-hydroxy-L-ornithine <=> CoA + N5-acetyl-N5-hydroxy-L-ornithine (rxn21421)
- 3-Methylglutaconyl-CoA + N5-hydroxy-L-ornithine <=> CoA + methylglutaconyl hydroxy ornithine (rxn47788)
- N5-hydroxy-L-ornithine + FORMYL-THF-GLU-N <=> N5-formyl-N5-hydroxy-L-ornithine + THF-GLU-N (rxn48439)
- N5-hydroxy-L-ornithine => H2O + (3S)-1,2-diazinane-3-carboxylate (rxn56553)
- N5-hydroxy-L-ornithine => H2O + (3S)-diazinane-3-carboxylate (rxn60189)